# edicotinib
Type: synthetic organic

Targets:
1. colony stimulating factor 1 receptor [CSF1R] (inhibitor, inhibition, selective; pIC50 8.5; human; PMID 26233509)
2. fms related receptor tyrosine kinase 3 [FLT3] (inhibitor, inhibition; pIC50 6.7; human; PMID 26233509)
3. KIT proto-oncogene, receptor tyrosine kinase [KIT] (inhibitor, inhibition; pIC50 7.7; human; PMID 26233509)